Regulator: IL32 (interleukin 32)
Species: Homo sapiens
Database: CollecTRI2
Regulator class: other regulator or complex
Content: signed links from curated resources and from text mining of abstracts (ExTRI2); counts in brackets are statements of an increase or a decrease

Activated targets (1):
- IFNL1 (interferon lambda 1): GOA; PMID 23729669
